Pathway figure: R-Loop-Associated Genomic Instability and Implication of WRN and WRNIP1
Paper: R-Loop-Associated Genomic Instability and Implication of WRN and WRNIP1. Veronica Marabitti, et al. Int J Mol Sci. 2022 Feb;23(3):1547. PMC8836129, F4
Automatic matches of the figure's words to Homo sapiens gene names (unchecked): ATR, ATM, WRNIP1, RAD51

Caption: Model of the role of the WRNIP1-mediated response in counteracting R-loop-associated genome instability in cells with a dysfunctional ATR checkpoint. Following aphidicolin-induced mild replication stress in wild-type cells, proficient R-loop resolution allows proper replication fork progression, thus, ensuring genome integrity. Conversely, a defective ATR checkpoint causes R-loop persistence leading to TRCs. In this context, WRNIP1 could stabilise RAD51 at R-loops or R-loop-dependent stalled forks and contribute to the activation of the ATM pathway to repair downstream DSBs derived from the active processing of R-loops and collisions with the forks. Therefore, a dual function of WRNIP1 is required for proper maintenance of genome stability in the pathological contexts deriving from a dysfunctional ATR-dependent checkpoint.
